Pathway: glycogen biosynthesis
Organism: Finegoldia magna (strain ATCC 29328 / DSM 20472 / WAL 2508) (Peptostreptococcus magnus)

Class: Glycan biosynthesis

Member: Glycogen synthase, gene glgA (FMG_1036), UniProt B0S264, EC 2.4.1.21
  [(1->4)-alpha-D-glucosyl](n) + ADP-alpha-D-glucose = [(1->4)-alpha-D-glucosyl](n+1) + ADP + H(+) [RHEA:18189]
  Function: Synthesizes alpha-1,4-glucan chains using ADP-glucose.
  Evidence for the pathway: by sequence model
